Organism: Homo sapiens
Modification: phosphorylation

Substrates and sites (the sources may list a subunit or partner of the modifying enzyme):
MAPK1: Tyr187 [SIGNOR; PMID 11493009]
MAPK7: Tyr221 [SIGNOR; PMID 12042304]
PXN: Tyr88 [SIGNOR; PMID 20133777]
STAT3: Tyr705 [SIGNOR; PMID 17360477]

Enzyme: PTPRR
Protein name: Receptor-type tyrosine-protein phosphatase R